MNXR183290: pimelyl-[acyl-carrier protein]-methyl-ester:NADP+ oxidoreductase

Reaction: NADP(+) (MNXM5) + Pimelyl-[acyl-carrier protein] methyl ester (MNXM727684) = Enoylpimeloyl-[acp] methyl ester (MNXM727023) + NADPH (MNXM738702)
Not balanced or not checked.
Compounds:
- NADP(+) (MNXM5; chebi:58349), C21H25N7O17P3, charge -3, SMILES NC(=O)C1=CC=C[N+]([C@@H]2O[C@H](COP(=O)([O-])OP(=O)([O-])OC[C@H]3O[C@@H](N4C=NC5=C4N=CN=C5N)[C@H](OP(=O)([O-])[O-])[C@@H]3O)[C@@H](O)[C@H]2O)=C1
- Pimelyl-[acyl-carrier protein] methyl ester (MNXM727684; seedM:cpd21088)
- Enoylpimeloyl-[acp] methyl ester (MNXM727023; keggC:C20378), C8H11O3S*, charge 0, SMILES [*]SC(=O)/C=C/CCCC(=O)OC
- NADPH (MNXM738702; chebi:57783), C21H26N7O17P3, charge -4, SMILES NC(=O)C1=CN([C@@H]2O[C@H](COP(=O)([O-])OP(=O)([O-])OC[C@H]3O[C@@H](N4C=NC5=C4N=CN=C5N)[C@H](OP(=O)([O-])[O-])[C@@H]3O)[C@@H](O)[C@H]2O)C=CC1

The same reaction in each source database:
- ModelSEED rxn40021 (pimelyl-[acyl-carrier protein]-methyl-ester:NADP+ oxidoreductase): NADPH + H+ + Enoylpimeloyl-[acp] methyl ester = NADP + Pimelyl-[acyl-carrier protein] methyl ester
